MATCAP1
Organism: Homo sapiens

Complexes listed under this subunit:
- MATCAP1 x4 [PDB; PDB:7z5g, PDB:7z5h]